2,3,5,4'-tetrahydroxystilbene-2-O-beta-D-glucopyranoside
Mus musculus, Comparative Toxicogenomics Database, MeSH C000590846

Effects on cell and tissue processes:
- 2,3,5,4'-tetrahydroxystilbene-2-O-beta-D-glucopyranoside affects emodin metabolic process, in Plasma (PMID 36332690)
- [[2,3,5,4'-tetrahydroxystilbene-2-O-beta-D-glucopyranoside co-treated with NADP] affects emodin metabolic process] which results in decreased hydroxylation of Emodin, in Microsomes, Liver (PMID 36332690)
